small subunit ribosomal protein S25
KEGG ortholog K17404
Symbol: MRPS25

Pathways:
  Ribosome (map03010)

Diseases:
  Combined oxidative phosphorylation deficiency (H00891)

Functional classification:
  KEGG Orthology (KO) > Brite Hierarchies > Protein families: genetic information processing > Ribosome
  Ribosome > Ribosomal proteins > Mitochondria/ Chloroplast > Small subunit
  Ribosomal proteins [br01610.html] > Ribosomal proteins in prokaryotes and eukaryotes

Genes in model organisms:
  Homo sapiens (human): MRPS25
  Mus musculus (house mouse): Mrps25
  Drosophila melanogaster (fruit fly): mRpS25
  Caenorhabditis elegans (nematode): mrps-25
  Rattus norvegicus (rat): Mrps25
  Danio rerio (zebrafish): mrps25

Cross-references:
  GO: 0005763

References:
  Cavdar Koc E et al. The small subunit of the mammalian mitochondrial ribosome. Identification of the full complement of ribosomal proteins present. J Biol Chem 276:19363-74 (2001) doi:10.1074/jbc.M100727200
